Pathway figure: In addition to the known pathways that activate hepcidin expression, we show that Ras/RAF-triggered signals and the mTOR pathway are involved in hepcidin suppression
Paper: Unbiased RNAi screen for hepcidin regulators links hepcidin suppression to proliferative Ras/RAF and nutrient-dependent mTOR signaling. Katarzyna Mleczko-Sanecka, et al. Blood. 2014 Mar 6;123(10):1574-1585. PMC3945866, F6
Automatic matches of the figure's words to Homo sapiens gene names (unchecked): MTOR, IL6, YY1, FOS, SRF, CREBBP

Caption: In addition to the known pathways that activate hepcidin expression, we show that Ras/RAF-triggered signals and the mTOR pathway are involved in hepcidin suppression. This finding links the control of iron homeostasis with enhanced cell proliferation and anabolic growth under nutrient-rich and growth-stimulating conditions. Furthermore, we identify new components of the transcriptional machinery that control steady-state levels of hepcidin expression and hepcidin induction upon IL-6 stimulation. Among these, 3 factors (STAT6, CREBBP, and SRF) are additionally required for the BMP-triggered hepcidin response.
